MNXR199941: L-alanine--[L-alanyl-carrier protein] ligase

Reaction: L-alanine + a [SulM alanyl-carrier protein domain] + ATP = diphosphate + an L-alanyl-[SulM alanyl-carrier protein domain] + AMP
Mass and charge balanced.
EC numbers: 6.2.1.67 (L-alanine--[L-alanyl-carrier protein] ligase)

The same reaction in each source database:
- MetaCyc RXN-23283: L-alanine + a [SulM alanyl-carrier protein domain] + ATP => an L-alanyl-[SulM alanyl-carrier protein domain] + AMP + diphosphate
